AndD, Prenyltransferase (MITE MITE0000352; uniprot A0A097ZPE3, genpept BAP81858.1)

Organism: Aspergillus stellatus
Cluster: anditomin (MIBiG BGC0002612)
Cofactors: Mg

Reaction 1: prenylation. Prenylation as the third step in the anditomin biosynthetic pathway.
  Cc1c(O)c(C)c2c(c1O)C(=O)OC2 => CC(C)=CCCC(C)=CCCC(C)=CC[C@@]1(C)C(=O)C(C)=C(O)C2=C1COC2=O (Prenylation of 5,7-dihydroxy-4,6-dimethylphtalide (DHDMP) to generate farnesyl-DHDMP.) [intermediate]
  reaction SMARTS: [#6]12-[#6](-[#8]-[#6]-[#6]:1:[#6](-[#6]):[#6](-[#8]):[#6](-[#6]):[#6]:2-[#8])=[#8]>>[#6]12-[#6](-[#8]-[#6]-[#6]=1-[#6@](/[#6]-[#6]=[#6](-[#6]-[#6]-[#6]=[#6](-[#6]-[#6]-[#6]=[#6](-[#6])-[#6])-[#6])-[#6])(\[#6])-[#6](=[#8])-[#6](-[#6])=[#6]-2-[#8])=[#8]
  evidence: Heterologous expression; doi:10.1021/ja508127q

References: doi:10.1021/ja508127q